Pathway figure: P-selectin expression with downstream pathways leading to a prothrombotic and/or proinflammatory state
Paper: Searching for a Common Thrombo-Inflammatory Basis in Patients With Deep Vein Thrombosis or Peripheral Artery Disease. Bram M. M. Kremers, et al. Front Cardiovasc Med. 2019;6:33. PMC6454153, F4
Text mining of the figure suggests these Homo sapiens genes: MMP1, MMP2, MMP21, MMP19, MMP24, MMP3, MMP7, MMP27, MMP25, MMP10, MMP12, MMP8, MMP9, MMP16, MMP17, MMP23B, MMP11, SELE, MMP28, SELL, MMP20, MMP13, SELP, MMP15, TFPI, MMP14, TF

Caption: P-selectin expression with downstream pathways leading to a prothrombotic and/or proinflammatory state. FXII, Factor XII; TF, tissue factor; TFPI, tissue factor pathway inhibitor; MMP, matrix metalloproteinase.
